# AT1G21400, thiamin diphosphate-binding fold protein (Arabidopsis thaliana)

Lipid-related gene in the LIPID MAPS Proteome Database (LMP009675). Gene ID 838739. UniProt Q9LPL5.

Synonyms: F24J8.4; F24J8_4
Alternate names: thiamin diphosphate-binding fold protein
EC Number: 1.2.4.4
Catalytic Activity: 3-methyl-2-oxobutanoate + [dihydrolipoyllysine-residue (2-methylpropanoyl)transferase] lipoyllysine = [dihydrolipoyllysine-residue (2- methylpropanoyl)transferase] S-(2- methylpropanoyl)dihydrolipoyllysine + CO(2).
Cofactor: Name=thiamine diphosphate; Xref=ChEBI:CHEBI:58937; Evidence={ECO:0000250};
Function: The branched-chain alpha-keto dehydrogenase complex catalyzes the overall conversion of alpha-keto acids to acyl-CoA and CO(2). It contains multiple copies of three enzymatic components: branched-chain alpha-keto acid decarboxylase (E1), lipoamide acyltransferase (E2) and lipoamide dehydrogenase (E3) (By similarity). Required during sugar starvation. {ECO:0000250, ECO:0000269 PubMed:11418132}.
Induction: By dark treatment. Down-regulated by sucrose in a hexokinase dependent manner. Up-regulated by Leucine and its derivative alpha-keto acid (KIC). {ECO:0000269 PubMed:11418132}.
Similarity: Belongs to the BCKDHA family. {ECO:0000305}.
Subcellular Location: Mitochondrion matrix {ECO:0000250}.
Subunit: Heterotetramer of alpha and beta chains. {ECO:0000250}.
KEGG pathways: Biosynthesis of secondary metabolites; Metabolic pathways
Reactome pathways: Branched-chain amino acid catabolism
GO function: 3-methyl-2-oxobutanoate dehydrogenase (2-methylpropanoyl-transferring) activity (IEA); metal ion binding (IEA)
GO process: cellular response to sucrose starvation (IEP); response to absence of light (IEP); response to sucrose (IEP)
GO component: mitochondrion (IEA)
Domains: Dehydrogenase, E1 component; Thiamin diphosphate-binding fold